L-arginine degradation via ADI pathway in Clostridium botulinum (strain 657 / Type Ba4)

Class: Amino-acid degradation

Sub-pathway: carbamoyl phosphate from L-arginine
Step 2 of 2: Ornithine carbamoyltransferase, gene arcB (CLJ_B2823), UniProt C3L179, EC 2.1.3.3
  carbamoyl phosphate + L-ornithine = L-citrulline + phosphate + H(+) [RHEA:19513]
  Location: Cytoplasm
  Function: Reversibly catalyzes the transfer of the carbamoyl group from carbamoyl phosphate (CP) to the N(epsilon) atom of ornithine (ORN) to produce L-citrulline.
  Evidence for the pathway: by sequence model
